ACOX1 (Homo sapiens): relations recorded in Comparative Toxicogenomics Database
Gene-to-gene relations here were derived automatically, often by joining two papers through a shared chemical. They need not mean that one gene acts on the other.

ACOX1 has its expression controlled by ESR2 [PMID 20884965]; NOG [PMID 27188386]; PPARA [PMID 19710929, 20110263, 24752549, 34861291].
ACOX1 has its state changed by ABCC1 [PMID 12018890, 23052202, 26598702]; AQP9 [PMID 15336539, 16968895, 19100828, 23563754, 25953102, 26598702]; CSF3 [PMID 22940758, 26598702]; SLC2A1 [PMID 17064664, 26598702].
ACOX1 is affected by 2,3,7,8-tetrachlorodibenzodioxine [PMID 10497882, 12377990, 15345368, 23864506, 29788325]; 4,4'-sulfonyldiphenol [PMID 34186270]; Arsenic Trioxide [PMID 26598702]; Bisphenol B [PMID 34186270]; FR900359 [PMID 37730182]; GW 4064 [PMID 30611723, 31437187]; GW 7647 [PMID 21324916, 22465071, 23014847, 30611723, 31437187, 34081128]; Glucose [PMID 36156098]; Muraglitazar [PMID 24534255]; Resveratrol [PMID 23557933]; Rosiglitazone [PMID 17245590, 21515302, 22173916, 23150725, 23322813, 24534255 and 1 more]; Tesaglitazar [PMID 24534255]; aflatoxin B1 [PMID 27153756]; all-trans-retinoic acid [PMID 33167477]; allopurinol [PMID 33749747]; anandamide [PMID 34756920]; aristolochic acid A [PMID 33212167]; benzo[a]pyrene [PMID 16269432, 27901495]; benzo[e]pyrene [PMID 30157460]; bezafibrate [PMID 11172741, 11216866, 11473052, 11519881, 11527545, 11579993 and 7 more]; bisphenol A [PMID 34186270]; bisphenol F [PMID 34186270]; cadmium atom [PMID 34416349, 35301059]; caffeine [PMID 35688186]; cannabidiolic acid [PMID 30611848].
ACOX1 is affected by cannabigerol [PMID 30611848]; cannabigerolic acid [PMID 30611848]; capsaicin [PMID 18533110]; ciprofibrate [PMID 11172741, 12771043, 24986865, 27225895]; copper(II) sulfate [PMID 19549813]; cyclosporin A [PMID 19770486, 20106945, 23830897, 25562108, 27989131]; cyproconazole [PMID 29995386]; difenoconazole [PMID 33575850]; dorsomorphin [PMID 27188386]; enilconazole [PMID 32201337]; entinostat [PMID 26272509, 27188386]; ethyl methanesulfonate [PMID 23649840]; farnesol [PMID 30611723]; fenofibrate [PMID 16707586, 17118139, 17690133, 18565798, 18775883, 19395589 and 9 more]; fludioxonil [PMID 33575850]; genistein [PMID 20884965]; isosilybin [PMID 36347319]; ivermectin [PMID 32959892]; linalool [PMID 24752549]; methapyrilene [PMID 30157460]; methylmercury chloride [PMID 23103053, 28001369]; nickel atom [PMID 23195993]; nickel dichloride [PMID 17312168]; obeticholic acid [PMID 26655953, 27939613]; oleic acid [PMID 24534255, 30611723].
ACOX1 is affected by oleoyl ethanolamide [PMID 34756920]; paracetamol [PMID 21420995, 29067470]; perfluorohexanesulfonic acid [PMID 21705711, 23567314, 28558994]; perfluorononanoic acid [PMID 23567314, 25543169, 28558994]; perfluorooctane-1-sulfonic acid; perfluorooctanoic acid [PMID 8011682, 17681415, 18281256, 18467677, 19162173, 19407336 and 17 more]; phenylmercury acetate [PMID 26272509, 27188386]; pirinixic acid [PMID 8700121, 11527545, 15375163, 15777286, 16221962, 16282640 and 31 more]; procyanidin B1 [PMID 22227333]; propiconazole [PMID 30989312]; raffinose [PMID 29458019]; sodium acetate trihydrate [PMID 36156098]; tebuconazole [PMID 30989312, 33575850]; testosterone [PMID 33359661]; trichostatin A [PMID 26272509, 27188386]; triclosan [PMID 25193434, 30238133, 32143076, 34681664]; valproic acid [PMID 23179753, 25979313, 28001369, 29501571, 33901630]; zoledronic acid [PMID 28871336].